squalene methyltransferase
Rhea reaction RHEA:34643

Enzyme classification: EC 2.1.1.262, squalene methyltransferase
Equation: squalene + 2 S-adenosyl-L-methionine = 3,22-dimethyl-1,2,23,24-tetradehydro-2,3,22,23-tetrahydrosqualene + 2 S-adenosyl-L-homocysteine + 2 H(+)
Participants:
- squalene: CHEBI:15440; formula C30H50, charge 0; SMILES CC(C)=CCC/C(C)=C/CC/C(C)=C/CC/C=C(\C)CC/C=C(\C)CCC=C(C)C
- 2 x S-adenosyl-L-methionine [S-adenosyl-L-methionine zwitterion]: CHEBI:59789; formula C15H23N6O5S, charge 1; SMILES C[S+](CC[C@H]([NH3+])C(=O)[O-])C[C@H]1O[C@@H](n2cnc3c(N)ncnc32)[C@H](O)[C@@H]1O
- 3,22-dimethyl-1,2,23,24-tetradehydro-2,3,22,23-tetrahydrosqualene: CHEBI:70861; formula C32H54, charge 0; SMILES C=C(C)C(C)CC/C(C)=C/CC/C(C)=C/CC/C=C(\C)CC/C=C(\C)CCC(C)C(=C)C
- 2 x S-adenosyl-L-homocysteine [S-adenosyl-L-homocysteine zwitterion]: CHEBI:57856; formula C14H20N6O5S, charge 0; SMILES Nc1ncnc2c1ncn2[C@@H]1O[C@H](CSCC[C@H]([NH3+])C(=O)[O-])[C@@H](O)[C@H]1O
- 2 x H(+) [hydron]: CHEBI:15378; formula H, charge 1; SMILES [H+]
Reaction SMILES (left to right): CC(C)=CCC/C(C)=C/CC/C(C)=C/CC/C=C(\C)CC/C=C(\C)CCC=C(C)C.C[S+](CC[C@H]([NH3+])C(=O)[O-])C[C@H]1O[C@@H](N2C=NC3=C2N=CN=C3N)[C@H](O)[C@@H]1O.C[S+](CC[C@H]([NH3+])C(=O)[O-])C[C@H]1O[C@@H](N2C=NC3=C2N=CN=C3N)[C@H](O)[C@@H]1O>>C=C(C)C(C)CC/C(C)=C/CC/C(C)=C/CC/C=C(\C)CC/C=C(\C)CCC(C)C(=C)C.NC1=NC=NC2=C1N=CN2[C@@H]1O[C@H](CSCC[C@H]([NH3+])C(=O)[O-])[C@@H](O)[C@H]1O.NC1=NC=NC2=C1N=CN2[C@@H]1O[C@H](CSCC[C@H]([NH3+])C(=O)[O-])[C@@H](O)[C@H]1O.[H+].[H+]
Status: approved, chemically balanced.
Cross-references: MetaCyc RXN-13752; KEGG R10169
Comment: Multi-step reaction: RHEA:34647 and RHEA:34651.

Enzymes curated in Swiss-Prot (2 proteins, 1 organisms):
- Botryococcus braunii (Green alga): TMT-1, Squalene methyltransferase 1 (H2E7T5; experimental; PMID:22241476); TMT-2, Squalene methyltransferase 2 (H2E7T6; experimental; PMID:22241476)

Literature: PMID:22241476
